Reaction: crinosterol (MNXM1370962) + H(+) (MNXM1) + NADPH (MNXM738702) = NADP(+) (MNXM5) + campesterol (MNXM731577)
Mass and charge balanced.

The same reaction in each source database:
- MetaCyc: campesterol + NADP+ => H+ + crinosterol + NADPH
- ModelSEED: NADP + Campesterol = NADPH + H+ + crinosterol

Names: RXN-4242.c
EC numbers: 1.3.1; 1.3.1.-
Source identifiers: MetaCyc RXN-4242, ModelSEED rxn23910
MetaNetX MNXR144016
